Relations of Homo sapiens NOS3 in PathBank, through Pathway Commons
Pathway Commons derived these pairs by rule from the database's reactions. Any PMIDs belong to those reactions, and may not test the pair.

NOS3 catalyses a step that follows the step catalysed by GAPDH; HSD17B3; HSD3B1; LDHA; MDH1; UGDH.
NOS3 catalyses a step that precedes the step catalysed by GAPDH; HSD17B3; HSD3B1; MDH1; NADK; UGDH.